Regulon: YALI0_F17886g regulon
Organism: Yarrowia lipolytica CLIB122
Source: YEASTRACT+ (part 2 of 2)
Targets: 2958 genes: 0 with DNA binding evidence, 2958 with expression evidence, 0 with both
Sign: positive means that the factor raises the gene's expression
Systematic name: YALI0_F17886g

YALI0_E24035g, YALI0_E24057g, YALI0_E24123g, YALI0_E24145g, YALI0_E24167g, YALI0_E24453g, YALI0_E24475g, YALI0_E24519g, YALI0_E24541g, YALI0_E24607g, YALI0_E24651g, YALI0_E24673g, YALI0_E24717g, YALI0_E24739g, YALI0_E24937g, YALI0_E25047g, YALI0_E25179g, YALI0_E25201g, YALI0_E25223g, YALI0_E25443g, YALI0_E25630g, YALI0_E25652g, YALI0_E25696g, YALI0_E25806g, YALI0_E25850g,
YALI0_E25872g, YALI0_E25960g, YALI0_E25982g, YALI0_E26004g, YALI0_E26048g, YALI0_E26059g, YALI0_E26169g, YALI0_E26235g, YALI0_E26279g, YALI0_E26367g, YALI0_E26477g, YALI0_E26521g, YALI0_E26587g, YALI0_E26609g, YALI0_E26686g, YALI0_E26763g, YALI0_E26851g, YALI0_E26917g, YALI0_E27005g, YALI0_E27093g, YALI0_E27115g, YALI0_E27159g, YALI0_E27181g, YALI0_E27203g, YALI0_E27291g,
YALI0_E27346g, YALI0_E27511g, YALI0_E27654g, YALI0_E27676g, YALI0_E27720g, YALI0_E27786g, YALI0_E27830g, YALI0_E27852g, YALI0_E28153g, YALI0_E28270g, YALI0_E28314g, YALI0_E28336g, YALI0_E28358g, YALI0_E28402g, YALI0_E28424g, YALI0_E28446g, YALI0_E28468g, YALI0_E28534g, YALI0_E28548g, YALI0_E28578g, YALI0_E28600g, YALI0_E28622g, YALI0_E28644g, YALI0_E28666g, YALI0_E28699g,
YALI0_E28743g, YALI0_E28787g, YALI0_E28809g, YALI0_E28853g, YALI0_E28897g, YALI0_E28963g, YALI0_E29029g, YALI0_E29051g, YALI0_E29249g, YALI0_E29271g, YALI0_E29359g, YALI0_E29381g, YALI0_E29506g, YALI0_E29579g, YALI0_E29601g, YALI0_E29645g, YALI0_E29667g, YALI0_E29711g, YALI0_E29931g, YALI0_E29953g, YALI0_E29975g, YALI0_E30019g, YALI0_E30107g, YALI0_E30217g, YALI0_E30261g,
YALI0_E30327g, YALI0_E30393g, YALI0_E30415g, YALI0_E30481g, YALI0_E30503g, YALI0_E30613g, YALI0_E30635g, YALI0_E30679g, YALI0_E30767g, YALI0_E30789g, YALI0_E30833g, YALI0_E30855g, YALI0_E30877g, YALI0_E30965g, YALI0_E31009g, YALI0_E31064g, YALI0_E31108g, YALI0_E31174g, YALI0_E31240g, YALI0_E31339g, YALI0_E31383g, YALI0_E31427g, YALI0_E31493g, YALI0_E31515g, YALI0_E31537g,
YALI0_E31559g, YALI0_E31603g, YALI0_E31669g, YALI0_E31766g, YALI0_E31772g, YALI0_E31889g, YALI0_E31911g, YALI0_E31955g, YALI0_E32035g, YALI0_E32153g, YALI0_E32197g, YALI0_E32208g, YALI0_E32219g, YALI0_E32263g, YALI0_E32329g, YALI0_E32351g, YALI0_E32373g, YALI0_E32417g, YALI0_E32461g, YALI0_E32527g, YALI0_E32542g, YALI0_E32659g, YALI0_E32769g, YALI0_E32835g, YALI0_E32879g,
YALI0_E32901g, YALI0_E32967g, YALI0_E33011g, YALI0_E33033g, YALI0_E33055g, YALI0_E33099g, YALI0_E33143g, YALI0_E33297g, YALI0_E33319g, YALI0_E33377g, YALI0_E33407g, YALI0_E33473g, YALI0_E33495g, YALI0_E33605g, YALI0_E33627g, YALI0_E33649g, YALI0_E33671g, YALI0_E33759g, YALI0_E33803g, YALI0_E33935g, YALI0_E34221g, YALI0_E34287g, YALI0_E34309g, YALI0_E34397g, YALI0_E34507g,
YALI0_E34529g, YALI0_E34672g, YALI0_E34771g, YALI0_E34793g, YALI0_E34815g, YALI0_E34826g, YALI0_E34881g, YALI0_E34903g, YALI0_E34947g, YALI0_E35024g, YALI0_E35046g, YALI0_F00154g, YALI0_F00198g, YALI0_F00418g, YALI0_F00462g, YALI0_F00484g, YALI0_F00506g, YALI0_F00528g, YALI0_F00550g, YALI0_F00594g, YALI0_F00638g, YALI0_F00682g, YALI0_F00792g, YALI0_F00814g, YALI0_F00880g,
YALI0_F00902g, YALI0_F00924g, YALI0_F00990g, YALI0_F01012g, YALI0_F01034g, YALI0_F01232g, YALI0_F01320g, YALI0_F01408g, YALI0_F01430g, YALI0_F01452g, YALI0_F01562g, YALI0_F01584g, YALI0_F01606g, YALI0_F01628g, YALI0_F01650g, YALI0_F01793g, YALI0_F01815g, YALI0_F01859g, YALI0_F01969g, YALI0_F01991g, YALI0_F02013g, YALI0_F02046g, YALI0_F02101g, YALI0_F02123g, YALI0_F02189g,
YALI0_F02211g, YALI0_F02343g, YALI0_F02365g, YALI0_F02497g, YALI0_F02607g, YALI0_F02629g, YALI0_F02695g, YALI0_F02717g, YALI0_F02739g, YALI0_F02805g, YALI0_F02827g, YALI0_F02871g, YALI0_F03003g, YALI0_F03432g, YALI0_F03454g, YALI0_F03567g, YALI0_F03630g, YALI0_F03795g, YALI0_F04037g, YALI0_F04059g, YALI0_F04081g, YALI0_F04095g, YALI0_F04125g, YALI0_F04147g, YALI0_F04169g,
YALI0_F04191g, YALI0_F04290g, YALI0_F04422g, YALI0_F04466g, YALI0_F04532g, YALI0_F04576g, YALI0_F04598g, YALI0_F04620g, YALI0_F04730g, YALI0_F04774g, YALI0_F04818g, YALI0_F04972g, YALI0_F05038g, YALI0_F05148g, YALI0_F05170g, YALI0_F05236g, YALI0_F05258g, YALI0_F05544g, YALI0_F05610g, YALI0_F05632g, YALI0_F05654g, YALI0_F05676g, YALI0_F05698g, YALI0_F05803g, YALI0_F05808g,
YALI0_F05874g, YALI0_F05896g, YALI0_F05940g, YALI0_F05962g, YALI0_F05984g, YALI0_F06138g, YALI0_F06160g, YALI0_F06182g, YALI0_F06226g, YALI0_F06270g, YALI0_F06336g, YALI0_F06358g, YALI0_F06372g, YALI0_F06380g, YALI0_F06424g, YALI0_F06446g, YALI0_F06512g, YALI0_F06578g, YALI0_F06600g, YALI0_F06754g, YALI0_F06864g, YALI0_F06886g, YALI0_F06908g, YALI0_F07062g, YALI0_F07084g,
YALI0_F07128g, YALI0_F07216g, YALI0_F07238g, YALI0_F07381g, YALI0_F07447g, YALI0_F07645g, YALI0_F07667g, YALI0_F07689g, YALI0_F07711g, YALI0_F07755g, YALI0_F07821g, YALI0_F07953g, YALI0_F07975g, YALI0_F08019g, YALI0_F08063g, YALI0_F08085g, YALI0_F08107g, YALI0_F08283g, YALI0_F08305g, YALI0_F08327g, YALI0_F08349g, YALI0_F08393g, YALI0_F08415g, YALI0_F08437g, YALI0_F08503g,
YALI0_F08525g, YALI0_F08569g, YALI0_F08591g, YALI0_F08613g, YALI0_F08745g, YALI0_F08943g, YALI0_F08987g, YALI0_F09009g, YALI0_F09075g, YALI0_F09097g, YALI0_F09163g, YALI0_F09185g, YALI0_F09273g, YALI0_F09295g, YALI0_F09361g, YALI0_F09449g, YALI0_F09515g, YALI0_F09625g, YALI0_F09691g, YALI0_F10032g, YALI0_F10098g, YALI0_F10175g, YALI0_F10197g, YALI0_F10219g, YALI0_F10285g,
YALI0_F10439g, YALI0_F10541g, YALI0_F10549g, YALI0_F10703g, YALI0_F10747g, YALI0_F10857g, YALI0_F11011g, YALI0_F11033g, YALI0_F11055g, YALI0_F11077g, YALI0_F11099g, YALI0_F11231g, YALI0_F11275g, YALI0_F11341g, YALI0_F11517g, YALI0_F11671g, YALI0_F11759g, YALI0_F11803g, YALI0_F11825g, YALI0_F11847g, YALI0_F11869g, YALI0_F11979g, YALI0_F12067g, YALI0_F12089g, YALI0_F12155g,
YALI0_F12353g, YALI0_F12551g, YALI0_F12595g, YALI0_F12639g, YALI0_F12661g, YALI0_F13013g, YALI0_F13101g, YALI0_F13189g, YALI0_F13343g, YALI0_F13453g, YALI0_F13541g, YALI0_F13607g, YALI0_F13761g, YALI0_F13805g, YALI0_F13849g, YALI0_F14047g, YALI0_F14245g, YALI0_F14267g, YALI0_F14377g, YALI0_F14575g, YALI0_F14641g, YALI0_F14729g, YALI0_F14817g, YALI0_F14839g, YALI0_F14905g,
YALI0_F14993g, YALI0_F15059g, YALI0_F15081g, YALI0_F15147g, YALI0_F15191g, YALI0_F15235g, YALI0_F15323g, YALI0_F15345g, YALI0_F15389g, YALI0_F15433g, YALI0_F15477g, YALI0_F15587g, YALI0_F15609g, YALI0_F15741g, YALI0_F15807g, YALI0_F15829g, YALI0_F15873g, YALI0_F15895g, YALI0_F15917g, YALI0_F16115g, YALI0_F16159g, YALI0_F16291g, YALI0_F16357g, YALI0_F16401g, YALI0_F16489g,
YALI0_F16511g, YALI0_F16599g, YALI0_F16643g, YALI0_F16709g, YALI0_F16731g, YALI0_F16819g, YALI0_F16896g, YALI0_F17006g, YALI0_F17182g, YALI0_F17226g, YALI0_F17314g, YALI0_F17336g, YALI0_F17358g, YALI0_F17380g, YALI0_F17402g, YALI0_F17556g, YALI0_F17622g, YALI0_F17732g, YALI0_F17754g, YALI0_F17820g, YALI0_F18018g, YALI0_F18084g, YALI0_F18128g, YALI0_F18216g, YALI0_F18238g,
YALI0_F18326g, YALI0_F18348g, YALI0_F18458g, YALI0_F18502g, YALI0_F18524g, YALI0_F18590g, YALI0_F18678g, YALI0_F18766g, YALI0_F18920g, YALI0_F18964g, YALI0_F19052g, YALI0_F19074g, YALI0_F19118g, YALI0_F19140g, YALI0_F19272g, YALI0_F19316g, YALI0_F19382g, YALI0_F19448g, YALI0_F19492g, YALI0_F19734g, YALI0_F19822g, YALI0_F19888g, YALI0_F19910g, YALI0_F20020g, YALI0_F20042g,
YALI0_F20152g, YALI0_F20174g, YALI0_F20240g, YALI0_F20262g, YALI0_F20284g, YALI0_F20372g, YALI0_F20438g, YALI0_F20482g, YALI0_F20504g, YALI0_F20680g, YALI0_F20812g, YALI0_F20834g, YALI0_F20988g, YALI0_F21032g, YALI0_F21131g, YALI0_F21197g, YALI0_F21219g, YALI0_F21307g, YALI0_F21329g, YALI0_F21428g, YALI0_F21450g, YALI0_F21483g, YALI0_F21549g, YALI0_F21615g, YALI0_F21637g,
YALI0_F21703g, YALI0_F21747g, YALI0_F21769g, YALI0_F21791g, YALI0_F21813g, YALI0_F21857g, YALI0_F21923g, YALI0_F21945g, YALI0_F22055g, YALI0_F22077g, YALI0_F22121g, YALI0_F22187g, YALI0_F22209g, YALI0_F22495g, YALI0_F22539g, YALI0_F22561g, YALI0_F22583g, YALI0_F22627g, YALI0_F22693g, YALI0_F22737g, YALI0_F22781g, YALI0_F22803g, YALI0_F22825g, YALI0_F23023g, YALI0_F23089g,
YALI0_F23111g, YALI0_F23221g, YALI0_F23243g, YALI0_F23265g, YALI0_F23309g, YALI0_F23353g, YALI0_F23375g, YALI0_F23463g, YALI0_F23507g, YALI0_F23749g, YALI0_F23793g, YALI0_F23859g, YALI0_F23947g, YALI0_F24035g, YALI0_F24057g, YALI0_F24123g, YALI0_F24145g, YALI0_F24167g, YALI0_F24189g, YALI0_F24277g, YALI0_F24299g, YALI0_F24343g, YALI0_F24409g, YALI0_F24431g, YALI0_F24519g,
YALI0_F24695g, YALI0_F24739g, YALI0_F24871g, YALI0_F24893g, YALI0_F24915g, YALI0_F24937g, YALI0_F25069g, YALI0_F25091g, YALI0_F25113g, YALI0_F25135g, YALI0_F25179g, YALI0_F25267g, YALI0_F25289g, YALI0_F25333g, YALI0_F25399g, YALI0_F25443g, YALI0_F25465g, YALI0_F25487g, YALI0_F25531g, YALI0_F25553g, YALI0_F25575g, YALI0_F25597g, YALI0_F25641g, YALI0_F25707g, YALI0_F25773g,
YALI0_F25883g, YALI0_F25905g, YALI0_F26015g, YALI0_F26059g, YALI0_F26136g, YALI0_F26169g, YALI0_F26191g, YALI0_F26213g, YALI0_F26455g, YALI0_F26521g, YALI0_F26543g, YALI0_F26587g, YALI0_F26653g, YALI0_F26719g, YALI0_F26873g, YALI0_F26895g, YALI0_F26917g, YALI0_F26983g, YALI0_F27005g, YALI0_F27093g, YALI0_F27159g, YALI0_F27335g, YALI0_F27379g, YALI0_F27445g, YALI0_F27577g,
YALI0_F27709g, YALI0_F27731g, YALI0_F27797g, YALI0_F27995g, YALI0_F28017g, YALI0_F28061g, YALI0_F28149g, YALI0_F28171g, YALI0_F28215g, YALI0_F28369g, YALI0_F28457g, YALI0_F28501g, YALI0_F28523g, YALI0_F28567g, YALI0_F28589g, YALI0_F28611g, YALI0_F28633g, YALI0_F29073g, YALI0_F29095g, YALI0_F29139g, YALI0_F29249g, YALI0_F29337g, YALI0_F29491g, YALI0_F29623g, YALI0_F29667g,
YALI0_F29821g, YALI0_F29843g, YALI0_F29887g, YALI0_F30011g, YALI0_F30041g, YALI0_F30063g, YALI0_F30085g, YALI0_F30107g, YALI0_F30129g, YALI0_F30239g, YALI0_F30327g, YALI0_F30349g, YALI0_F30393g, YALI0_F30503g, YALI0_F30525g, YALI0_F30547g, YALI0_F30569g, YALI0_F30591g, YALI0_F30635g, YALI0_F30657g, YALI0_F30679g, YALI0_F30701g, YALI0_F30745g, YALI0_F30789g, YALI0_F30811g,
YALI0_F30899g, YALI0_F30987g, YALI0_F31009g, YALI0_F31075g, YALI0_F31097g, YALI0_F31119g, YALI0_F31185g, YALI0_F31207g, YALI0_F31251g, YALI0_F31273g, YALI0_F31295g, YALI0_F31317g, YALI0_F31339g, YALI0_F31427g, YALI0_F31449g, YALI0_F31493g, YALI0_F31537g, YALI0_F31625g, YALI0_F31713g, YALI0_F31735g, YALI0_F31999g, YALI0_F32065g, YALI0_F32131g

RNA-seq analysis - WT vs TF Deletion (indirect evidence; PMID 28217743). Strain FKP391. Condition: Grown overnight in YNB-PepYe at 28ºC. Cultures were passaged into fresh medium and collected at an OD600 of 1. Transcription factor gene deletion. Genes regulated, sign not stated (521):
YALI0_A00132g, YALI0_A00803g, YALI0_A01111g, YALI0_A01155g, YALI0_A01716g, YALI0_A02046g, YALI0_A02607g, YALI0_A02673g, YALI0_A03113g, YALI0_A03597g, YALI0_A03817g, YALI0_A04939g, YALI0_A05291g, YALI0_A06699g, YALI0_A06743g, YALI0_A06908g, YALI0_A07128g, YALI0_A07733g, YALI0_A08426g, YALI0_A08448g, YALI0_A08734g, YALI0_A09042g, YALI0_A09383g, YALI0_A12001g, YALI0_A13585g,
YALI0_A13695g, YALI0_A14454g, YALI0_A14520g, YALI0_A14927g, YALI0_A15059g, YALI0_A15147g, YALI0_A15422g, YALI0_A15433g, YALI0_A15950g, YALI0_A16379g, YALI0_A17919g, YALI0_A19426g, YALI0_A19536g, YALI0_A19646g, YALI0_A19690g, YALI0_A20207g, YALI0_A20350g, YALI0_A20790g, YALI0_A20944g, YALI0_A21120g, YALI0_A21131g, YALI0_A21373g, YALI0_A21439g, YALI0_A21461g, YALI0_B00110g,
YALI0_B00462g, YALI0_B00814g, YALI0_B02948g, YALI0_B03124g, YALI0_B03212g, YALI0_B03850g, YALI0_B04180g, YALI0_B04202g, YALI0_B04334g, YALI0_B04796g, YALI0_B04906g, YALI0_B05456g, YALI0_B05654g, YALI0_B06094g, YALI0_B06138g, YALI0_B07623g, YALI0_B08558g, YALI0_B08712g, YALI0_B09361g, YALI0_B09383g, YALI0_B09669g, YALI0_B10153g, YALI0_B10362g, YALI0_B10560g, YALI0_B10736g,
YALI0_B11242g, YALI0_B11396g, YALI0_B11748g, YALI0_B12320g, YALI0_B12386g, YALI0_B12562g, YALI0_B12760g, YALI0_B12980g, YALI0_B13618g, YALI0_B14014g, YALI0_B14509g, YALI0_B14619g, YALI0_B15059g, YALI0_B15290g, YALI0_B15488g, YALI0_B15642g, YALI0_B16104g, YALI0_B16214g, YALI0_B16522g, YALI0_B16874g, YALI0_B17930g, YALI0_B18194g, YALI0_B18282g, YALI0_B18480g, YALI0_B18744g,
YALI0_B18920g, YALI0_B19228g, YALI0_B19250g, YALI0_B19382g, YALI0_B19470g, YALI0_B19756g, YALI0_B19800g, YALI0_B19866g, YALI0_B19976g, YALI0_B20064g, YALI0_B20196g, YALI0_B20328g, YALI0_B20416g, YALI0_B20636g, YALI0_B21230g, YALI0_B21472g, YALI0_B21670g, YALI0_B21714g, YALI0_B21824g, YALI0_B21846g, YALI0_B21868g, YALI0_B21912g, YALI0_B22220g, YALI0_B22418g, YALI0_B22484g,
YALI0_B22550g, YALI0_B23012g, YALI0_B23342g, YALI0_C00110g, YALI0_C00275g, YALI0_C00495g, YALI0_C00539g, YALI0_C00649g, YALI0_C00803g, YALI0_C00847g, YALI0_C01023g, YALI0_C01089g, YALI0_C01463g, YALI0_C01859g, YALI0_C02343g, YALI0_C02387g, YALI0_C02805g, YALI0_C02849g, YALI0_C03025g, YALI0_C04477g, YALI0_C04774g, YALI0_C05687g, YALI0_C05709g, YALI0_C05775g, YALI0_C06127g,
YALI0_C06171g, YALI0_C06237g, YALI0_C06325g, YALI0_C06424g, YALI0_C06490g, YALI0_C06534g, YALI0_C06776g, YALI0_C06798g, YALI0_C07194g, YALI0_C07612g, YALI0_C07744g, YALI0_C07777g, YALI0_C07953g, YALI0_C08184g, YALI0_C08415g, YALI0_C08877g, YALI0_C09284g, YALI0_C09504g, YALI0_C10135g, YALI0_C11781g, YALI0_C11825g, YALI0_C14168g, YALI0_C14520g, YALI0_C15004g, YALI0_C15202g,
YALI0_C15230g, YALI0_C15488g, YALI0_C15719g, YALI0_C15741g, YALI0_C15785g, YALI0_C16049g, YALI0_C16566g, YALI0_C16951g, YALI0_C17237g, YALI0_C17545g, YALI0_C18029g, YALI0_C18481g, YALI0_C18645g, YALI0_C19151g, YALI0_C19580g, YALI0_C19844g, YALI0_C20060g, YALI0_C20066g, YALI0_C20295g, YALI0_C20669g, YALI0_C21186g, YALI0_C21362g, YALI0_C21472g, YALI0_C21516g, YALI0_C21912g,
YALI0_C22121g, YALI0_C22231g, YALI0_C22748g, YALI0_C23815g, YALI0_C23969g, YALI0_D00319g, YALI0_D00363g, YALI0_D00605g, YALI0_D00671g, YALI0_D00891g, YALI0_D01001g, YALI0_D01265g, YALI0_D01507g, YALI0_D01573g, YALI0_D01738g, YALI0_D01760g, YALI0_D02277g, YALI0_D02321g, YALI0_D02739g, YALI0_D03245g, YALI0_D03597g, YALI0_D04158g, YALI0_D04246g, YALI0_D04268g, YALI0_D04312g,
YALI0_D04488g, YALI0_D04851g, YALI0_D04884g, YALI0_D05379g, YALI0_D05467g, YALI0_D05621g, YALI0_D06149g, YALI0_D06171g, YALI0_D06930g, YALI0_D06952g, YALI0_D07282g, YALI0_D07326g, YALI0_D07656g, YALI0_D07942g, YALI0_D08052g, YALI0_D08118g, YALI0_D08140g, YALI0_D08206g, YALI0_D08338g, YALI0_D08646g, YALI0_D08690g, YALI0_D09889g, YALI0_D10043g, YALI0_D10417g, YALI0_D10659g,
YALI0_D10725g, YALI0_D11022g, YALI0_D11836g, YALI0_D12078g, YALI0_D12661g, YALI0_D13948g, YALI0_D14366g, YALI0_D15026g, YALI0_D15356g, YALI0_D15708g, YALI0_D15862g, YALI0_D17028g, YALI0_D17182g, YALI0_D17578g, YALI0_D17622g, YALI0_D17688g, YALI0_D17864g, YALI0_D18084g, YALI0_D18634g, YALI0_D18766g, YALI0_D19140g, YALI0_D19426g, YALI0_D20526g, YALI0_D21230g, YALI0_D21582g,
YALI0_D21593g, YALI0_D21684g, YALI0_D21890g, YALI0_D22396g, YALI0_D22660g, YALI0_D22869g, YALI0_D23793g, YALI0_D23815g, YALI0_D23947g, YALI0_D24497g, YALI0_D24750g, YALI0_D25322g, YALI0_D25542g, YALI0_D25630g, YALI0_D26620g, YALI0_D27016g, YALI0_E00286g, YALI0_E00308g, YALI0_E00484g, YALI0_E00638g, YALI0_E00880g, YALI0_E01298g, YALI0_E01430g, YALI0_E01584g, YALI0_E01628g,
YALI0_E02046g, YALI0_E02112g, YALI0_E02662g, YALI0_E02684g, YALI0_E03058g, YALI0_E03212g, YALI0_E03410g, YALI0_E03938g, YALI0_E04048g, YALI0_E04488g, YALI0_E04807g, YALI0_E05313g, YALI0_E05357g, YALI0_E05907g, YALI0_E06567g, YALI0_E07205g, YALI0_E07271g, YALI0_E07920g, YALI0_E08085g, YALI0_E08360g, YALI0_E08756g, YALI0_E09262g, YALI0_E09276g, YALI0_E09493g, YALI0_E09603g,
YALI0_E09647g, YALI0_E09999g, YALI0_E10175g, YALI0_E10593g, YALI0_E11099g, YALI0_E12081g, YALI0_E12221g, YALI0_E12243g, YALI0_E12309g, YALI0_E12419g, YALI0_E12573g, YALI0_E12595g, YALI0_E14168g, YALI0_E14322g, YALI0_E14597g, YALI0_E14729g, YALI0_E15378g, YALI0_E15400g, YALI0_E15488g, YALI0_E15510g, YALI0_E15598g, YALI0_E15642g, YALI0_E15818g, YALI0_E16016g, YALI0_E16885g,
YALI0_E17127g, YALI0_E17171g, YALI0_E17787g, YALI0_E17941g, YALI0_E18238g, YALI0_E18282g, YALI0_E18502g, YALI0_E18568g, YALI0_E18590g, YALI0_E18832g, YALI0_E18876g, YALI0_E18986g, YALI0_E20471g, YALI0_E20801g, YALI0_E21307g, YALI0_E21472g, YALI0_E21912g, YALI0_E23287g, YALI0_E23474g, YALI0_E24101g, YALI0_E24277g, YALI0_E24607g, YALI0_E24673g, YALI0_E25201g, YALI0_E25223g,
YALI0_E25850g, YALI0_E25982g, YALI0_E26125g, YALI0_E26499g, YALI0_E26686g, YALI0_E26763g, YALI0_E27291g, YALI0_E27511g, YALI0_E27654g, YALI0_E27896g, YALI0_E28336g, YALI0_E28534g, YALI0_E28743g, YALI0_E28853g, YALI0_E28963g, YALI0_E29381g, YALI0_E29506g, YALI0_E30789g, YALI0_E30833g, YALI0_E30921g, YALI0_E30965g, YALI0_E31383g, YALI0_E31625g, YALI0_E31772g, YALI0_E32153g,
YALI0_E32835g, YALI0_E32901g, YALI0_E33935g, YALI0_E34727g, YALI0_E34903g, YALI0_E35024g, YALI0_E35112g, YALI0_E35156g, YALI0_F00528g, YALI0_F01012g, YALI0_F01210g, YALI0_F01320g, YALI0_F01584g, YALI0_F02046g, YALI0_F02255g, YALI0_F02431g, YALI0_F02497g, YALI0_F02607g, YALI0_F03707g, YALI0_F04620g, YALI0_F05016g, YALI0_F05038g, YALI0_F05104g, YALI0_F05148g, YALI0_F05830g,
YALI0_F05984g, YALI0_F06094g, YALI0_F06226g, YALI0_F07062g, YALI0_F07106g, YALI0_F07194g, YALI0_F07821g, YALI0_F08063g, YALI0_F08283g, YALI0_F09273g, YALI0_F09537g, YALI0_F09691g, YALI0_F09812g, YALI0_F09878g, YALI0_F09966g, YALI0_F10175g, YALI0_F10197g, YALI0_F10461g, YALI0_F10857g, YALI0_F11077g, YALI0_F11297g, YALI0_F12683g, YALI0_F13123g, YALI0_F13431g, YALI0_F13475g,
YALI0_F13849g, YALI0_F14135g, YALI0_F15433g, YALI0_F15587g, YALI0_F15675g, YALI0_F16225g, YALI0_F16401g, YALI0_F16665g, YALI0_F16687g, YALI0_F16753g, YALI0_F16962g, YALI0_F17754g, YALI0_F17820g, YALI0_F17897g, YALI0_F18084g, YALI0_F18172g, YALI0_F18370g, YALI0_F18678g, YALI0_F19822g, YALI0_F19888g, YALI0_F20350g, YALI0_F21659g, YALI0_F21725g, YALI0_F22121g, YALI0_F22231g,
YALI0_F22561g, YALI0_F22605g, YALI0_F22759g, YALI0_F22825g, YALI0_F22847g, YALI0_F23221g, YALI0_F23353g, YALI0_F23463g, YALI0_F23749g, YALI0_F24057g, YALI0_F24145g, YALI0_F24255g, YALI0_F24651g, YALI0_F25399g, YALI0_F25465g, YALI0_F25487g, YALI0_F25619g, YALI0_F25751g, YALI0_F25795g, YALI0_F26015g, YALI0_F26059g, YALI0_F26191g, YALI0_F26477g, YALI0_F26499g, YALI0_F26587g,
YALI0_F26719g, YALI0_F26961g, YALI0_F26983g, YALI0_F27511g, YALI0_F27577g, YALI0_F27973g, YALI0_F28479g, YALI0_F28677g, YALI0_F29337g, YALI0_F29359g, YALI0_F29623g, YALI0_F30613g, YALI0_F30635g, YALI0_F30745g, YALI0_F30987g, YALI0_F31053g, YALI0_F31185g, YALI0_F31427g, YALI0_F31735g, YALI0_F31999g, YALI0_F32065g

RNA-seq - wt vs TF mutant (indirect evidence; PMID 28217743). Strain FKP391. Condition: Cells in exponential growth, growing on the complex nitrogen source (peptone + yeast extract). Genes positively regulated (137):
YALI0_A00198g, YALI0_A00374g, YALI0_A01980g, YALI0_A03201g, YALI0_A03949g, YALI0_A04521g, YALI0_A05225g, YALI0_A06215g, YALI0_A07755g, YALI0_A07777g, YALI0_A08217g, YALI0_A08327g, YALI0_A08404g, YALI0_A08888g, YALI0_A08998g, YALI0_A09196g, YALI0_A09262g, YALI0_A10439g, YALI0_A11627g, YALI0_A11649g, YALI0_A11891g, YALI0_A12199g, YALI0_A12925g, YALI0_A14256g, YALI0_A15169g,
YALI0_A16207g, YALI0_A17259g, YALI0_A18469g, YALI0_A18546g, YALI0_A20152g, YALI0_B00396g, YALI0_B01100g, YALI0_B02090g, YALI0_B02442g, YALI0_B07645g, YALI0_B11858g, YALI0_B12254g, YALI0_B18370g, YALI0_B18942g, YALI0_C01001g, YALI0_C01067g, YALI0_C02783g, YALI0_C02827g, YALI0_C03091g, YALI0_C03542g, YALI0_C04026g, YALI0_C05511g, YALI0_C05731g, YALI0_C06512g, YALI0_C08833g,
YALI0_C08921g, YALI0_C10311g, YALI0_C12122g, YALI0_C13838g, YALI0_C13970g, YALI0_C14234g, YALI0_C14938g, YALI0_C15609g, YALI0_C19019g, YALI0_C19360g, YALI0_C19558g, YALI0_C19690g, YALI0_C19822g, YALI0_C21274g, YALI0_C21384g, YALI0_C22363g, YALI0_C22836g, YALI0_C23661g, YALI0_D01375g, YALI0_D05203g, YALI0_D06391g, YALI0_D06479g, YALI0_D07502g, YALI0_D08250g, YALI0_D09339g,
YALI0_D13200g, YALI0_D13255g, YALI0_D13662g, YALI0_D13970g, YALI0_D16159g, YALI0_D17556g, YALI0_D18040g, YALI0_D18381g, YALI0_D18480g, YALI0_D20350g, YALI0_D24145g, YALI0_D24365g, YALI0_D24607g, YALI0_D24816g, YALI0_D26257g, YALI0_E00814g, YALI0_E01012g, YALI0_E06105g, YALI0_E06787g, YALI0_E08074g, YALI0_E08998g, YALI0_E09625g, YALI0_E10835g, YALI0_E11473g, YALI0_E14256g,
YALI0_E14509g, YALI0_E15840g, YALI0_E16863g, YALI0_E17567g, YALI0_E18007g, YALI0_E18161g, YALI0_E19899g, YALI0_E19921g, YALI0_E21560g, YALI0_E22572g, YALI0_E25784g, YALI0_E27313g, YALI0_E28006g, YALI0_E29777g, YALI0_E30151g, YALI0_E33363g, YALI0_E33891g, YALI0_E34441g, YALI0_E34485g, YALI0_F00726g, YALI0_F01078g, YALI0_F01100g, YALI0_F03113g, YALI0_F03685g, YALI0_F08041g,
YALI0_F10373g, YALI0_F10824g, YALI0_F10901g, YALI0_F11616g, YALI0_F11715g, YALI0_F11737g, YALI0_F14157g, YALI0_F15037g, YALI0_F16423g, YALI0_F17886g, YALI0_F19646g, YALI0_F26565g

RNA-seq - wt vs TF mutant (indirect evidence; PMID 28217743). Strain FKP391. Condition: Cells in exponential growth, growing on the simple nitrogen source (ammonium sulfate). Genes negatively regulated (199):
YALI0_A00198g, YALI0_A00682g, YALI0_A01562g, YALI0_A01602g, YALI0_A01848g, YALI0_A01870g, YALI0_A01958g, YALI0_A01980g, YALI0_A03421g, YALI0_A04521g, YALI0_A04719g, YALI0_A05005g, YALI0_A05225g, YALI0_A05665g, YALI0_A06017g, YALI0_A06215g, YALI0_A07142g, YALI0_A07645g, YALI0_A07777g, YALI0_A07865g, YALI0_A08404g, YALI0_A08624g, YALI0_A08800g, YALI0_A08888g, YALI0_A09196g,
YALI0_A09515g, YALI0_A09614g, YALI0_A10208g, YALI0_A10439g, YALI0_A10593g, YALI0_A10945g, YALI0_A11737g, YALI0_A11759g, YALI0_A11847g, YALI0_A11891g, YALI0_A12815g, YALI0_A13607g, YALI0_A13937g, YALI0_A14069g, YALI0_A14234g, YALI0_A14905g, YALI0_A15378g, YALI0_A15598g, YALI0_A15642g, YALI0_A15752g, YALI0_A16016g, YALI0_A16148g, YALI0_A16401g, YALI0_A17193g, YALI0_A17259g,
YALI0_A17556g, YALI0_A18447g, YALI0_A18546g, YALI0_A18920g, YALI0_A19118g, YALI0_A20130g, YALI0_A20152g, YALI0_A20812g, YALI0_A21395g, YALI0_B00132g, YALI0_B00374g, YALI0_B00682g, YALI0_B01914g, YALI0_B02200g, YALI0_B02442g, YALI0_B06285g, YALI0_B06666g, YALI0_B07898g, YALI0_B11264g, YALI0_B11858g, YALI0_B12254g, YALI0_B13794g, YALI0_B15532g, YALI0_B15994g, YALI0_B17028g,
YALI0_B17776g, YALI0_B18084g, YALI0_B20614g, YALI0_B22264g, YALI0_B23452g, YALI0_C00583g, YALI0_C00825g, YALI0_C03542g, YALI0_C03586g, YALI0_C04026g, YALI0_C04730g, YALI0_C06512g, YALI0_C06908g, YALI0_C07590g, YALI0_C07722g, YALI0_C07931g, YALI0_C08569g, YALI0_C08613g, YALI0_C09009g, YALI0_C10076g, YALI0_C11275g, YALI0_C11968g, YALI0_C12122g, YALI0_C13024g, YALI0_C13838g,
YALI0_C14234g, YALI0_C14674g, YALI0_C15466g, YALI0_C15532g, YALI0_C16126g, YALI0_C16225g, YALI0_C16599g, YALI0_C17017g, YALI0_C17281g, YALI0_C17875g, YALI0_C17919g, YALI0_C19822g, YALI0_C21274g, YALI0_C21670g, YALI0_C21736g, YALI0_C22924g, YALI0_C24035g, YALI0_D00407g, YALI0_D03311g, YALI0_D04356g, YALI0_D05203g, YALI0_D06732g, YALI0_D09020g, YALI0_D13200g, YALI0_D14674g,
YALI0_D15180g, YALI0_D16137g, YALI0_D16159g, YALI0_D17556g, YALI0_D17644g, YALI0_D18040g, YALI0_D22550g, YALI0_D24816g, YALI0_D26081g, YALI0_D26774g, YALI0_D27214g, YALI0_E04851g, YALI0_E05159g, YALI0_E06875g, YALI0_E08074g, YALI0_E08998g, YALI0_E09218g, YALI0_E09515g, YALI0_E10615g, YALI0_E10835g, YALI0_E11055g, YALI0_E12837g, YALI0_E13860g, YALI0_E15752g, YALI0_E16863g,
YALI0_E17083g, YALI0_E17281g, YALI0_E18810g, YALI0_E19613g, YALI0_E20229g, YALI0_E20779g, YALI0_E22132g, YALI0_E24189g, YALI0_E24255g, YALI0_E27434g, YALI0_E27588g, YALI0_E27984g, YALI0_E30151g, YALI0_E31977g, YALI0_E34441g, YALI0_E34925g, YALI0_E35200g, YALI0_F00110g, YALI0_F00308g, YALI0_F00440g, YALI0_F00726g, YALI0_F01078g, YALI0_F03619g, YALI0_F03663g, YALI0_F08041g,
YALI0_F09944g, YALI0_F10901g, YALI0_F11209g, YALI0_F11616g, YALI0_F11737g, YALI0_F13959g, YALI0_F13981g, YALI0_F14157g, YALI0_F15015g, YALI0_F15103g, YALI0_F15411g, YALI0_F15543g, YALI0_F16027g, YALI0_F18832g, YALI0_F19646g, YALI0_F19712g, YALI0_F20086g, YALI0_F20130g, YALI0_F20922g, YALI0_F21989g, YALI0_F26565g, YALI0_F28193g, YALI0_F29711g, YALI0_F30965g

RNA-seq - wt vs TF deletion mutant (indirect evidence; PMID 28217743). Strain FKP605. Condition: YNB + 20 g/L Glucose. Genes negatively regulated (104):
YALI0_A00198g, YALI0_A01848g, YALI0_A01958g, YALI0_A01980g, YALI0_A04521g, YALI0_A04719g, YALI0_A05005g, YALI0_A05225g, YALI0_A05665g, YALI0_A06017g, YALI0_A06215g, YALI0_A07142g, YALI0_A08404g, YALI0_A08624g, YALI0_A08800g, YALI0_A08888g, YALI0_A09515g, YALI0_A09614g, YALI0_A10439g, YALI0_A10593g, YALI0_A10945g, YALI0_A11759g, YALI0_A11847g, YALI0_A11891g, YALI0_A12815g,
YALI0_A13607g, YALI0_A13937g, YALI0_A14069g, YALI0_A14234g, YALI0_A14905g, YALI0_A15378g, YALI0_A15598g, YALI0_A15642g, YALI0_A15752g, YALI0_A16016g, YALI0_A16401g, YALI0_A17259g, YALI0_A18447g, YALI0_A18920g, YALI0_A19118g, YALI0_A20152g, YALI0_A21395g, YALI0_B00374g, YALI0_B00682g, YALI0_B02442g, YALI0_B11858g, YALI0_B15994g, YALI0_B17028g, YALI0_C00583g, YALI0_C00825g,
YALI0_C03586g, YALI0_C04026g, YALI0_C06512g, YALI0_C06908g, YALI0_C07590g, YALI0_C08613g, YALI0_C09009g, YALI0_C10076g, YALI0_C11275g, YALI0_C13024g, YALI0_C13838g, YALI0_C15532g, YALI0_C16126g, YALI0_C16599g, YALI0_C17017g, YALI0_C21670g, YALI0_C24035g, YALI0_D03311g, YALI0_D04356g, YALI0_D05203g, YALI0_D13200g, YALI0_D15180g, YALI0_D17644g, YALI0_D18040g, YALI0_D22550g,
YALI0_D24816g, YALI0_D26081g, YALI0_E04851g, YALI0_E08998g, YALI0_E09218g, YALI0_E09515g, YALI0_E10615g, YALI0_E12837g, YALI0_E17281g, YALI0_E18810g, YALI0_E20779g, YALI0_E22132g, YALI0_E24189g, YALI0_E27434g, YALI0_E34441g, YALI0_E34925g, YALI0_E35200g, YALI0_F00110g, YALI0_F01078g, YALI0_F09944g, YALI0_F10901g, YALI0_F13981g, YALI0_F15015g, YALI0_F15543g, YALI0_F19646g,
YALI0_F20086g, YALI0_F21989g, YALI0_F28193g, YALI0_F30965g

RNA-seq - wt vs TF mutant (indirect evidence; PMID 28217743). Strain FKP391. Condition: Cells in exponential growth, growing on the complex nitrogen source (peptone + yeast extract). Genes negatively regulated (60):
YALI0_A00528g, YALI0_A03421g, YALI0_A06039g, YALI0_A06105g, YALI0_A08624g, YALI0_A11011g, YALI0_A11198g, YALI0_A12573g, YALI0_A16016g, YALI0_A17963g, YALI0_A18524g, YALI0_A19338g, YALI0_B00440g, YALI0_B01210g, YALI0_B06285g, YALI0_B07029g, YALI0_C04455g, YALI0_C07590g, YALI0_C09031g, YALI0_C10076g, YALI0_C10538g, YALI0_C13024g, YALI0_C15158g, YALI0_C16500g, YALI0_C17633g,
YALI0_C18293g, YALI0_C22924g, YALI0_C24211g, YALI0_D00341g, YALI0_D01551g, YALI0_D04092g, YALI0_D04576g, YALI0_D15070g, YALI0_D17248g, YALI0_D17644g, YALI0_D25014g, YALI0_D27214g, YALI0_E03300g, YALI0_E07898g, YALI0_E09735g, YALI0_E10197g, YALI0_E14993g, YALI0_E20779g, YALI0_E23606g, YALI0_E23628g, YALI0_E23859g, YALI0_E28259g, YALI0_E31999g, YALI0_E34419g, YALI0_F00440g,
YALI0_F03663g, YALI0_F07535g, YALI0_F09119g, YALI0_F09944g, YALI0_F10637g, YALI0_F11539g, YALI0_F14091g, YALI0_F15543g, YALI0_F19030g, YALI0_F20548g

RNA-seq - wt vs TF deletion mutant (indirect evidence; PMID 28217743). Strain FKP605. Condition: YNB-PepYe (YNB + 20 g/L Glucose + 5 g/L Peptone + 5 g/L Yeast Extract). Genes positively regulated (44):
YALI0_A03949g, YALI0_A05225g, YALI0_A06215g, YALI0_A08888g, YALI0_A09196g, YALI0_A09262g, YALI0_A10439g, YALI0_A11891g, YALI0_A12199g, YALI0_A12925g, YALI0_B00396g, YALI0_B01100g, YALI0_B02442g, YALI0_B12254g, YALI0_C03542g, YALI0_C12122g, YALI0_C14938g, YALI0_C19019g, YALI0_C19690g, YALI0_D01375g, YALI0_D05203g, YALI0_D08250g, YALI0_D09339g, YALI0_D13255g, YALI0_D17556g,
YALI0_D18040g, YALI0_D18480g, YALI0_D24816g, YALI0_D26257g, YALI0_E06105g, YALI0_E08998g, YALI0_E09625g, YALI0_E10835g, YALI0_E15840g, YALI0_E16863g, YALI0_E18007g, YALI0_E21560g, YALI0_E25784g, YALI0_E29777g, YALI0_E33891g, YALI0_E34441g, YALI0_F08041g, YALI0_F10901g, YALI0_F17886g
